MNXR170570: H2:CoB-CoM heterodisulfide,ferredoxin reductase

Reaction: 2 oxidized [2Fe-2S]-[ferredoxin] + 2 H2 + coenzyme M-coenzyme B heterodisulfide = 2 reduced [2Fe-2S]-[ferredoxin] + coenzyme M + coenzyme B
Not balanced or not checked.
Compounds:
- oxidized [2Fe-2S]-[ferredoxin] (MNXM1089881; rheaG:10000)
- H2 (MNXM1108018; chebi:18276), H2, charge 0, SMILES [H][H]
- coenzyme M-coenzyme B heterodisulfide (MNXM1145; chebi:58411), C13H22NO10PS3, charge -4, SMILES C[C@@H](OP(=O)([O-])[O-])[C@H](NC(=O)CCCCCCSSCCS(=O)(=O)[O-])C(=O)[O-]
- reduced [2Fe-2S]-[ferredoxin] (MNXM1089882; rheaG:10001)
- coenzyme M (MNXM399; chebi:58319), C2H5O3S2, charge -1, SMILES O=S(=O)([O-])CCS
- coenzyme B (MNXM921; chebi:58596), C11H19NO7PS, charge -3, SMILES C[C@@H](OP(=O)([O-])[O-])[C@H](NC(=O)CCCCCCS)C(=O)[O-]
EC numbers: 1.8.98.5 (H2:CoB-CoM heterodisulfide,ferredoxin reductase)

The same reaction in each source database:
- Rhea 55748: coenzyme B + coenzyme M + 2 reduced [2Fe-2S]-[ferredoxin] + 2 H(+) = coenzyme M-coenzyme B heterodisulfide + 2 H2 + 2 oxidized [2Fe-2S]-[ferredoxin]
